One subsystem of Yilmaz2016 - Genome scale metabolic model - Caenorhabditis elegans (iCEL1273) (BioModels MODEL1604210000), a genome-scale metabolic model of Caenorhabditis elegans: 6 reactions and 12 genes.

1. methanol:hydrogen-peroxide oxidoreductase
   Hydrogen peroxide + Methanol => Formaldehyde + 2 H2O  (cytosol)
   Genes: (ctl-1 or ctl-2 or ctl-3) or (prdx-6)

2. formaldehyde glutathione ligase (spontaneous)
   Formaldehyde + Reduced glutathione <=> hydroxymethylglutathione  (cytosol)

3. S-(hydroxymethyl)glutathione dehydrogenase
   hydroxymethylglutathione + NAD+ <=> S-Formylglutathione + H+ + NADH  (cytosol)
   Genes: adh-5 [H24K24.3] or Y50D4C.2

4. S-Formylglutathione hydrolase
   S-Formylglutathione + H2O <=> Formate + Reduced glutathione + H+  (cytosol)
   Genes: Y48G10A.1

5. S-(hydroxymethyl)glutathione:NADP+ oxidoreductase
   hydroxymethylglutathione + NADP+ <=> S-Formylglutathione + H+ + NADPH  (cytosol)
   Genes: adh-5 [H24K24.3] or Y50D4C.2

6. trimethylamine monooxygenase
   trimethylamine + NADPH + O2 <=> Trimethylamine N-oxide + NADP+ + H2O  (cytosol)
   Genes: fmo-1 or fmo-2 or fmo-3 or fmo-4 or fmo-5

Genes: ctl-1, ctl-2, ctl-3, prdx-6, adh-5, Y50D4C.2, Y48G10A.1, fmo-1, fmo-2, fmo-3, fmo-4, fmo-5

Subsystem: Methane metabolism